KEGG pathway: Ascorbate and aldarate metabolism

68 reactions in ModelSEED biochemistry, ordered through shared intermediates.

1. rxn00211 | UDP-glucose:NAD+ 6-oxidoreductase | H2O + 2 NAD + UDP-glucose <=> 2 NADH + 3 H+ + UDPglucuronate | EC 1.1.1.22; dG'0 -2.5 +/- 0.7 kcal/mol (eQuilibrator)
2. rxn14144 | UDP-glucuronate glucuronohydrolase | H2O + UDPglucuronate => UDP + H+ + Glucuronate | EC 2.4.1.17, 3.2.1.-; dG'0 -8.2 +/- 1.6 kcal/mol (dGPredictor)
3. rxn01076 | ATP:D-glucuronate 1-phosphotransferase | ATP + Glucuronate <=> ADP + H+ + 1-Phospho-alpha-D-glucuronate | EC 2.7.1.43; dG'0 -2.4 +/- 1.5 kcal/mol (dGPredictor)
4. rxn01005 | UTP:1-phospho-alpha-D-glucuronate uridylyltransferase | UTP + H+ + 1-Phospho-alpha-D-glucuronate <=> PPi + UDPglucuronate | EC 2.7.7.44; dG'0 0.6 +/- 0.0 kcal/mol (openTECR)
5. rxn15770 | UDP-glucuronate glucuronohydrolase | H2O + UDPglucuronate => UDP + H+ + beta-D-Glucuronic acid | EC 2.4.1.17, 3.2.1.-; dG'0 -3.6 +/- 0.5 kcal/mol (eQuilibrator)
6. rxn15209 | ATP:D-glucuronate 1-phosphotransferase | ATP + beta-D-Glucuronic acid <=> ADP + H+ + 1-Phospho-alpha-D-glucuronate | EC 2.7.1.43; dG'0 -1.9 +/- 0.6 kcal/mol (eQuilibrator)
7. rxn00643 | GDP-mannose 3,5-epimerase | GDP-mannose <=> GDP-L-galactose | EC 5.1.3.18; dG'0 0.4 +/- 0.0 kcal/mol (openTECR)
8. rxn07493 | R07678 | Phosphate + GDP-L-galactose <=> GDP + H+ + L-Galactose 1-phosphate | EC 2.7.7.-, 2.7.7.69; dG'0 -3.5 +/- 1.5 kcal/mol (dGPredictor)
9. rxn07489 | R07674 | H2O + L-Galactose 1-phosphate => Phosphate + L-Galactose | EC 3.1.3.-, 3.1.3.93; dG'0 -5.2 +/- 0.4 kcal/mol (eQuilibrator)
10. rxn07490 | L-galactose:NAD+ 1-oxidoreductase | NAD + L-Galactose <=> NADH + H+ + L-Galactono-1,4-lactone | EC 1.1.1.122, 1.1.1.316; dG'0 -3.7 +/- 1.2 kcal/mol (openTECR)
11. rxn00443 | L-Galactono-1,4-lactone:ferricytochrome-c oxidoreductase | 2 Cytochrome c3+ + L-Galactono-1,4-lactone <=> L-Ascorbate + H+ + 2 Cytochrome c2+ | EC 1.3.2.3
12. rxn00028 | L-ascorbate:oxygen oxidoreductase | O2 + 2 L-Ascorbate + 2 H+ => 2 H2O + 2 Dehydroascorbate | EC 1.10.3.3
13. rxn00821 | glutathione:dehydroascorbate oxidoreductase | 2 GSH + Dehydroascorbate <=> L-Ascorbate + H+ + Oxidized glutathione | EC 1.8.5.1
14. rxn00444 | L-ascorbate:hydrogen-peroxide oxidoreductase | H2O2 + L-Ascorbate + H+ => 2 H2O + Dehydroascorbate | EC 1.11.1.11
15. rxn03275 | L-Dehydroascorbate lactonohydrolase | H2O + Dehydroascorbate <=> H+ + 2,3-Dioxo-L-gulonate | EC 3.1.1.17
16. rxn03111 | R04515 | H2O + 2,3-Dioxo-L-gulonate => CO2 + L-Xylonate | EC 4.1.1.-
17. rxn00880 | myo-Inositol:oxygen oxidoreductase | O2 + L-Inositol => H2O + H+ + Glucuronate | EC 1.13.99.1
18. rxn01079 | L-Gulonate:NADP+ 6-oxidoreductase | NADP + Gulonate <=> NADPH + H+ + Glucuronate | EC 1.1.1.19; dG'0 5.0 +/- 0.5 kcal/mol (eQuilibrator)
19. rxn01289 | L-Arabinose:NAD+ 1-oxidoreductase | NAD + L-Arabinose <=> NADH + H+ + L-Arabinono-1,4-lactone | EC 1.1.1.46; dG'0 -0.4 +/- 0.6 kcal/mol (eQuilibrator)
20. rxn01830 | L-Arabinono-1,4-lactone lactonohydrolase | H2O + L-Arabinono-1,4-lactone => H+ + L-Arabinonate | EC 3.1.1.15; dG'0 -5.9 +/- 0.6 kcal/mol (eQuilibrator)
21. rxn01828 | L-Arabinonate hydro-lyase | L-Arabinonate => H2O + 2-Dehydro-3-deoxy-D-pentonate | EC 4.2.1.25; dG'0 -9.7 +/- 0.7 kcal/mol (eQuilibrator)
22. rxn06670 | R04375 | NAD + 2-Dehydro-3-deoxy-D-pentonate <=> NADH + H+ + (4S)-5-Hydroxy-2,4-dioxopentanoate | EC 1.1.1.-; dG'0 7.5 +/- 0.7 kcal/mol (eQuilibrator)
23. rxn05974 | 5-hydroxy-2,4-dioxopentanoate glycolylhydrolase | H2O + (4S)-5-Hydroxy-2,4-dioxopentanoate => Pyruvate + H+ + Glycolate | EC 3.7.1.-; dG'0 -16.4 +/- 0.6 kcal/mol (eQuilibrator)
24. rxn02346 | R03277 | Pyruvate + Tartronate semialdehyde <=> 2-Dehydro-3-deoxy-D-glucarate | EC 4.1.2.20; dG'0 -5.7 +/- 0.6 kcal/mol (eQuilibrator)
25. rxn01307 | 2-dehydro-3-deoxy-L-pentonate glycolaldehyde-lyase (pyruvate-forming) | 2-dehydro-3-deoxy-L-arabinonate <=> Pyruvate + Glycolaldehyde | EC 4.1.2.18, 4.1.2.28; dG'0 4.7 +/- 0.0 kcal/mol (openTECR)
26. rxn01990 | 5-Dehydro-4-deoxy-D-glucarate tartronate-semialdehyde-lyase | 5-Dehydro-4-deoxy-D-glucarate <=> Pyruvate + Tartronate semialdehyde | EC 4.1.2.20; dG'0 5.7 +/- 0.6 kcal/mol (eQuilibrator)
27. rxn01633 | 2-Dehydro-3-deoxy-L-arabinonate hydro-lyase | 2-dehydro-3-deoxy-L-arabinonate => H2O + 2,5-Dioxopentanoate | EC 4.2.1.141, 4.2.1.43; dG'0 -8.1 +/- 0.3 kcal/mol (eQuilibrator)
28. rxn00196 | 2,5-dioxopentanoate:NADP+ 5-oxidoreductase | H2O + NADP + 2,5-Dioxopentanoate => NADPH + 2-Oxoglutarate + 2 H+ | EC 1.2.1.26, 1.2.1.3; dG'0 -9.2 +/- 0.6 kcal/mol (eQuilibrator)
29. rxn01911 | 3-Dehydro-L-gulonate:NAD+ 2-oxidoreductase | NAD + 3-Dehydro-L-gulonate <=> NADH + H+ + 2,3-Dioxo-L-gulonate | EC 1.1.1.130; dG'0 6.4 +/- 0.3 kcal/mol (eQuilibrator)
30. rxn03274 | R04784 | H2O + 2,3-Dioxo-L-gulonate => CO2 + L-Lyxonate | EC 4.1.1.-
31. rxn01912 | 3-Dehydro-L-gulonate:NADP+ 2-oxidoreductase | NADP + 3-Dehydro-L-gulonate <=> NADPH + H+ + 2,3-Dioxo-L-gulonate | EC 1.1.1.130; dG'0 6.4 +/- 0.3 kcal/mol (eQuilibrator)
32. rxn02100 | L-Gulono-1,4-lactone lactonohydrolase | H2O + L-Gulonolactone => H+ + Gulonate | EC 3.1.1.17, 3.1.1.25; dG'0 -5.9 +/- 0.6 kcal/mol (eQuilibrator)
33. rxn15212 | L-Gulonate:NADP+ 6-oxidoreductase | NADP + Gulonate <=> NADPH + H+ + beta-D-Glucuronic acid | EC 1.1.1.19; dG'0 4.8 +/- 0.4 kcal/mol (eQuilibrator)
34. rxn02278 | L-Gulono-1,4-lactone:NADP+ 1-oxidoreductase | NADP + L-Gulonolactone <=> NADPH + H+ + Glucurone | EC 1.1.1.20; dG'0 6.9 +/- 0.3 kcal/mol (eQuilibrator)
35. rxn01081 | D-Glucuronolactone lactonohydrolase | H2O + Glucurone => H+ + Glucuronate | EC 3.1.1.19; dG'0 -7.9 +/- 0.7 kcal/mol (eQuilibrator)
36. rxn02279 | L-gulono-1,4-lactone:oxygen 2-oxidoreductase | O2 + L-Gulonolactone => H2O2 + L-xylo-Hexulonolactone | EC 1.1.3.8
37. rxn00449 | R00647 | L-Ascorbate + H+ <=> L-xylo-Hexulonolactone | EC 1.1.3.8
38. rxn02321 | L-ribulose-5-phosphate 3-epimerase | L-ribulose-5-phosphate <=> L-Xylulose 5-phosphate | EC 5.-.-.-, 5.1.3.1, 5.1.3.22; dG'0 0.2 +/- 0.2 kcal/mol (openTECR)
39. rxn03887 | galactarate hydro-lyase (5-dehydro-4-deoxy-D-glucarate-forming) | D-Mucic acid => H2O + 5-Dehydro-4-deoxy-D-glucarate | EC 4.2.1.42; dG'0 -8.6 +/- 0.3 kcal/mol (eQuilibrator)
40. rxn01634 | 5-Dehydro-4-deoxy-D-glucarate hydro-lyase (decarboxylating) | H+ + 5-Dehydro-4-deoxy-D-glucarate => H2O + CO2 + 2,5-Dioxopentanoate | EC 4.2.1.41; dG'0 -12.3 +/- 1.3 kcal/mol (Group contribution)
41. rxn04082 | L-ribulose-5-phosphate 4-epimerase | L-ribulose-5-phosphate <=> D-Xylulose5-phosphate | EC 5.1.3.4; dG'0 -0.1 +/- 0.1 kcal/mol (openTECR)
42. rxn04930 | ATP:3-dehydro-L-gulonate 6-phosphotransferase | ATP + 3-Dehydro-L-gulonate <=> ADP + H+ + 3-keto-L-gulonate-6-phosphate | EC 2.7.1.53; dG'0 -3.4 +/- 0.4 kcal/mol (eQuilibrator)
43. rxn04928 | 3-dehydro-L-gulonate-6-phosphate carboxy-lyase | H+ + 3-keto-L-gulonate-6-phosphate => CO2 + L-Xylulose 5-phosphate | EC 4.1.1.85
44. rxn07487 | R07672 | GDP-mannose <=> GDP-L-gulose | EC 5.1.3.-, 5.1.3.18; dG'0 -0.4 +/- 0.0 kcal/mol (openTECR)
45. rxn07488 | R07673 | GDP-L-gulose <=> GDP-L-galactose | EC 5.1.3.-; dG'0 -0.4 +/- 0.0 kcal/mol (openTECR)
46. rxn15151 | myo-Inositol:oxygen oxidoreductase | O2 + L-Inositol => H2O + H+ + beta-D-Glucuronic acid | EC 1.13.99.1
47. rxn15236 | L-Arabinose:NAD+ 1-oxidoreductase | NAD + beta-L-Arabinose <=> NADH + H+ + L-Arabinono-1,4-lactone | EC 1.1.1.46; dG'0 -2.2 +/- 0.5 kcal/mol (eQuilibrator)
48. rxn15237 | L-Arabinose:NAD+ 1-oxidoreductase | NAD + alpha-L-Arabinose <=> NADH + H+ + L-Arabinono-1,4-lactone | EC 1.1.1.46; dG'0 -2.2 +/- 0.5 kcal/mol (eQuilibrator)
49. rxn00071 | NADH:monodehydroascorbate oxidoreductase | NADH + 3 H+ + 2 Ascorbate radical => NAD + 2 L-Ascorbate | EC 1.6.5.4
50. rxn00448 | R00646 | H2O + O2 + L-Ascorbate => 2 H+ + Oxalate + Threonate | EC 1.13.11.13
51. rxn02651 | L-Threonate:NAD+ 3-oxidoreductase | NAD + Threonate <=> NADH + H+ + 3-Dehydro-L-threonate | EC 1.1.1.129; dG'0 4.0 +/- 0.8 kcal/mol (openTECR)
52. rxn00445 | L-Galactono-1,4-lactone:oxygen 3-oxidoreductase | O2 + L-Galactono-1,4-lactone => H2O2 + L-Ascorbate + H+ | EC 1.3.3.12
53. rxn07486 | R07671 | L-Ascorbate + Protein N-pros-phosphohistidine <=> Protein histidine + L-Ascorbate 6-phosphate | EC 2.7.1.69
54. rxn07492 | R07677 | H2O + L-Ascorbate 6-phosphate <=> 3-keto-L-gulonate-6-phosphate | EC 3.1.1.-
55. rxn01989 | D-Glucarate hydro-lyase | D-Glucarate <=> H2O + 5-Dehydro-4-deoxy-D-glucarate | EC 4.2.1.40
56. rxn02122 | D-Glucuronolactone:NAD+ oxidoreductase | 2 H2O + NAD + Glucurone <=> NADH + 3 H+ + D-Glucarate | EC 1.2.1.3
57. rxn07845 | D-glucarate hydro-lyase | D-Glucarate <=> H2O + 2-Dehydro-3-deoxy-D-glucarate | EC 4.2.1.40
58. rxn02280 | R03186 | 3 H+ + 2 Ascorbate radical => L-Ascorbate + Dehydroascorbate | EC 1.11.1.11
59. rxn07494 | R07679 | L-Ascorbate + H+ + 2 Cytochrome c3+ <=> 2 Cytochrome c2+ + Dehydroascorbate | EC 1.3.2.3
60. rxn07491 | R07676 | NADP + L-Galactonate <=> NADPH + H+ + D-Galacturonate | EC 1.1.1.-, 1.1.1.365; dG'0 5.4 +/- 0.4 kcal/mol (eQuilibrator)
61. rxn07495 | R07680 | H2O + L-Galactono-1,4-lactone => H+ + L-Galactonate | EC 3.1.1.-; dG'0 -5.9 +/- 0.6 kcal/mol (eQuilibrator)
62. rxn15697 | R07676 | NADP + L-Galactonate <=> NADPH + H+ + galacturonate | EC 1.1.1.-; dG'0 4.8 +/- 0.4 kcal/mol (eQuilibrator)
63. rxn14128 | monodehydroascorbate:acceptor oxidoreductase | 2 Ascorbate radical + A <=> 2 Dehydroascorbate + AH2
64. rxn14195 | ascorbate:acceptor oxidoreductase | 2 L-Ascorbate + A <=> 2 Ascorbate radical + AH2 | EC 1.14.-.-
65. rxn15214 | D-Glucuronolactone lactonohydrolase | H2O + Glucurone => H+ + beta-D-Glucuronic acid | EC 3.1.1.19; dG'0 -8.0 +/- 0.6 kcal/mol (eQuilibrator)
66. rxn32113 | D-Glucuronolactone:NAD+ oxidoreductase | 2 H2O + NAD + Glucurone => NADH + 3 H+ + Glucarate | EC 1.2.1.3
67. rxn32232 | D-Glucarate hydro-lyase | Glucarate => H2O + 5-Dehydro-4-deoxy-D-glucarate | EC 4.2.1.40; dG'0 -8.6 +/- 0.3 kcal/mol (eQuilibrator)
68. rxn39884 | D-glucarate hydro-lyase | Glucarate => H2O + 2-Dehydro-3-deoxy-D-glucarate | dG'0 -8.6 +/- 0.3 kcal/mol (eQuilibrator)